THAP3: pathway-derived functional interactions
Reactome functional interaction network. Organism: Homo sapiens.

THAP3 is acted on by [expression control] YY1.